Pathway figure: The Ankyrin Repeats and DHHC S-acyl Transferase Domain of AKR1 Act Independently to Regulate Switching from Vegetative to Mating States in Yeast
Paper: The Ankyrin Repeats and DHHC S-acyl Transferase Domain of AKR1 Act Independently to Regulate Switching from Vegetative to Mating States in Yeast. Piers A. Hemsley, et al. PLoS One. 2011;6(12):e28799. PMC3234281, Figure 5
Automatic matches of the figure's words to Homo sapiens gene names (unchecked): ANKH, STK24, CDC42

Caption: Our results are consistent with a model where the ankyrin repeats suppress aspects of Gβγ-induced mating pathway activation independently of the DHHC domain. In the absence of mating pheromone the ankyrin repeats suppress basal Gβγ signalling through the STE20 MAPK pathway, possibly by directly binding (see results in ) and sequestering Gβγ or a Gβγ containing complex released by basal STE3 activity away from downstream mating pathway components The DHHC domain suppresses inappropriate mating pathway activation by ensuring STE3 levels are kept low via the S-acylation of YCK2, which in turn would phosphorylate STE3 at the plasma membrane leading to STE3 endocytosis. These processes would both help to maintain low levels of basal Gβγ signalling and promote vegetative growth. This model suggests the following explanations for the phenotypes that we have observed. The low level mating pathway activation in AKR1ΔN expressing cells could be due to free Gβγ released by basal STE3 activity partially activating the mating pathway in the absence of AKR1 ankyrin repeats (which would otherwise suppress Gβγ activity). AKR1 C500S, unable to S-acylate YCK2, would lead to a failure in constitutive endocytosis of STE3 , , and the resultant elevated levels of STE3 would lead to elevated basal Gβγ release , exceeding the buffering potential of the ankyrin repeats. This would explain the slightly poorer performance of AKR1 C500S in suppressing FUS1 induction (). Domains of AKR1 and proteins with roles predominantly in vegetative growth are represented in white while those with roles predominantly in mating are represented in grey. Broken lines represent S-acylation activity of AKR1. Arrowed lines represent positive effects on function, barred lines represent negative effects on function. AKR1 DHHC – DHHC domain of AKR1, AKR1 ANK – ankyrin repeats of AKR1.
